Text mining of the figure suggests these Homo sapiens genes: IRF3, HMGB1, CD4, FDX1, LIAS, DLAT

Paper: PMC12964376
Pathway figure: Schematic diagram of the fabrication of FCMM for heterojunction-amplified sono-immunotherapy through activating tumor-specific cuproptosis and cGAS-STING pathway
